Regulated entity: AGGF1
Type: protein
Organism: Homo sapiens
Identifier: Q8N302
Protein name: Angiogenic factor with G patch and FHA domains 1

Curated causal relations that act on it:
1. GATA1 (Erythroid transcription factor) increases the expression of AGGF1 by transcriptional regulation (indirect).
  Evidence (PMID 19556247; Homo sapiens): Overexpression of GATA1 increased expression of AGGF1. Knockdown of GATA1 expression by siRNA reduced expression of AGGF1, and resulted in endothelial cell apoptosis and inhibition of endothelial capillary vessel formation and cell migration, which was rescued by purified recombinant human AGGF1 protein.